Bacterial cyclic di-adenosine monophosphate in the host immune response
The role of bacterial cyclic di-adenosine monophosphate in the host immune response. Xingqun Cheng, et al. Front Microbiol. 2022;13:958133. PMC9465037, F2

Cyclic di-adenosine monophosphate regulates the host’s innate immune response. c-di-AMP produced by pathogens can be recognized by host cells and activate host innate immune responses. It can induce a type I IFN response in a STING-dependent manner, trigger the nuclear factor kappa B (NF-κB) pathway by activating ERAdP or inhibiting RECON, induce NLRP3-dependent inflammasome response, and activate host cell autophagy, promoting the production and secretion of cytokines.

Candidate Homo sapiens genes, from OCR of the figure and alias matching: DDX41, IRF3, NLRP3
Candidate Mus musculus genes, from OCR of the figure and alias matching: Ddx41, Tbk1, Irf3, Nlrp3
